Organism: Drosophila melanogaster

Steps (the source gives no order):

(1) Translation
Template: mRNA (IGS_0000040)
Product: Defensin
Takes place in: cytosol
Evidence (PubMed): 12495727, 10409696

(2) Binding
Inputs: DIF:Relish [nucleus] + defensin [chromatin]
Outputs: DIF:Relish:defensin [nucleus]
Where:
  DIF:Relish = complex of Rel68, DIF
  defensin = complex of NF-kappaB binding sequence (IGS_0000010) (DNA), coding region (IGS_0000077) (DNA)
  DIF:Relish:defensin = complex of defensin, DIF:Relish
Evidence (PubMed): 10409696

Participating genes (3): Def, Dif, Rel
Homo sapiens genes: IGS_0000010, IGS_0000040, IGS_0000077

These steps make up the pathway: Expression of defensin by DIF:Relish ( Drosophila IMD pathway )
INOH (Pathway Commons 12) IEV_0003477

Evidence (PubMed): 12495727, 10409696